Pathway: L-leucine biosynthesis
Organism: Paraburkholderia phytofirmans (strain DSM 17436 / LMG 22146 / PsJN) (Burkholderia phytofirmans)

Class: Amino-acid biosynthesis

Sub-pathway: L-leucine from 3-methyl-2-oxobutanoate
Step 1 of 4: 2-isopropylmalate synthase, gene leuA (Bphyt_2683), UniProt B2SXZ9, EC 2.3.3.13
  3-methyl-2-oxobutanoate + acetyl-CoA + H2O = (2S)-2-isopropylmalate + CoA + H(+) [RHEA:21524]
  Cofactors: Mg(2+)
  Location: Cytoplasm
  Evidence for the pathway: by sequence model
